RHEA:37031: D-ribonate = 2-dehydro-3-deoxy-D-arabinonate + H2O

Left side:
- D-ribonate: CHEBI:17773; formula C5H9O6, charge -1; SMILES O=C([O-])[C@H](O)[C@H](O)[C@H](O)CO
Right side:
- 2-dehydro-3-deoxy-D-arabinonate: CHEBI:16699; formula C5H7O5, charge -1; SMILES O=C([O-])C(=O)C[C@H](O)CO
- H2O [water]: CHEBI:15377; formula H2O, charge 0; SMILES O
Reaction SMILES (left to right): O=C([O-])[C@H](O)[C@H](O)[C@H](O)CO>>O=C([O-])C(=O)C[C@H](O)CO.[H]O[H]
Status: approved, chemically balanced.

Literature: PMID:16849334
